SEED subsystem: CBSS-316056.14.peg.1887

Functional roles, each with the reactions it catalyses.

Methanol dehydrogenase large subunit protein (EC 1.1.99.8)
  rxn00847: Pyrroloquinoline-quinone + Methanol <=> Formaldehyde + PQQH2

Class: Clustering-based subsystems > Methanol oxidation